Possible Homo sapiens genes, matched automatically to the figure's text: IKBKB, IKBKG, CHUK, RELB

Caption: Molecular docking studies of bromocriptine to NF-κB pathway proteins. (A) Docking poses into the ATP binding site of IKK (PDB code: 3RZF in yellow surface representation). (B) Docking poses into the interaction site of the IKK (PDB code: 3BRT in blue surface representation). (C) Docking poses into the DNA binding site of NF-κB (PDB code: 3DO7 in green cartoon representation). (D) Docking poses into the DNA binding site of the NF-κB-DNA complex (PDB code: IVKX in pink cartoon representation). The residues that bound to compounds by hydrogen bond are shown in bold.
Paper: Repurposing of Bromocriptine for Cancer Therapy. Ean-Jeong Seo, et al. Front Pharmacol. 2018;9:1030. PMC6187981, F5
Pathway figure: Molecular docking studies of bromocriptine to NFKB pathway proteins
